Deactivation of photoactivated M opsin (OPN1MW3) by opsin kinase GRK7 and C-arrestin (ARR3) in cone photoreceptors (Human)
GO-CAM causal activity model. Organism: Homo sapiens.
Gene products: ARR3, GNAT2, GRK7, OPN1MW3

Activities:
1. G protein-coupled receptor kinase activity, enabled by GRK7 [direct assay: PMID 15773913]
   input: OPN1MW3 [PMID 15773913]
   occurs in: photoreceptor outer segment (part of retinal cone cell) [PMID 12601058]
   part of: negative regulation of opsin-mediated signaling pathway (part of desensitization of G protein-coupled receptor signaling pathway (part of photoresponse recovery)) [PMID 15773913]
   provides input for step 2 (ARR3 protein sequestering activity) [curator inference: PMID 12601058]

2. protein sequestering activity, enabled by ARR3 [sequence similarity: GO_REF:0000024]
   input: OPN1MW3 [GO_REF:0000024]
   occurs in: photoreceptor outer segment (part of retinal cone cell) [GO_REF:0000024]
   part of: negative regulation of opsin-mediated signaling pathway (part of desensitization of G protein-coupled receptor signaling pathway (part of photoresponse recovery)) [PMID 37268727]
   directly negatively regulates (-) step 3 (OPN1MW3 G protein-coupled photoreceptor activity) [sequence similarity: GO_REF:0000024]

3. G protein-coupled photoreceptor activity, enabled by OPN1MW3 [sequence similarity: GO_REF:0000024]
   input: GNAT2 [GO_REF:0000024]
   occurs in: cone photoreceptor disc membrane (part of retinal cone cell) [GO_REF:0000024]
   part of: transducin-mediated opsin signaling pathway (part of absorption of visible light (part of visual perception)) [GO_REF:0000024]